ALS2CR8: innate immunity interactions
Curated in InnateDB. Organism: Homo sapiens.

- APP interacts with ALS2CR8 (physical association). protein array, PMID 21832049